Crosstalk between Robo4/Slit2 and VEGF signaling pathways
Robo4. Matthew Weitzman, et al. Cell Adh Migr. 2008 Oct-Dec;2(4):220-222. PMC2637482, F2

Crosstalk between Robo4/Slit2 and VEGF signaling pathways. Jones et al. suggests that Robo4/Slit2 signaling can negatively regulate angiogenesis. Activation of VEGFR2 by VEGF-165 leads to the phosphorylation of SFK family member Src, which in turn stimulates downstream effector, Rac1 leading to angiogenesis and increased vascular permeability. Binding of Slit2 to Robo4 leads to signaling that blocks the VEGFR2 signaling pathway.

Automatic matches of the figure's words to Homo sapiens gene names (unchecked): SLIT2, ROBO4, RAC1
